One subsystem of iECSP_1301, a genome-scale metabolic model of Escherichia coli O157:H7 str. TW14359: 46 reactions and 24 genes.

1. 1,4-alpha-D-glucan transport via diffusion (extracellular to periplasm) irreversible, EC 2.4.1.161
   1,4-alpha-D-glucan [extracellular space] => 1,4-alpha-D-glucan [periplasm]
   Genes: lamB

2. Adenosine transport via diffusion (extracellular to periplasm)
   Adenosine [extracellular space] <=> Adenosine [periplasm]
   Genes: tsx

3. Adenosylcobalimin transport via ton system (extermal)
   Adenosylcobalamin [extracellular space] + H+ [periplasm] => Adenosylcobalamin [periplasm] + H+ [cytosol]
   Genes: btuB and (tonB and exbD and exbB)

4. N-acetylneuraminate transport via diffusion (extracellular to periplasm)
   N-Acetylneuraminate [extracellular space] <=> N-Acetylneuraminate [periplasm]
   Genes: yjhA or ompF or ompC

5. Aerobactin secretion (to extracellular)
   Aerobactin minus Fe3 [periplasm] + H+ [periplasm] => Aerobactin minus Fe3 [extracellular space] + H+ [cytosol]

6. Aerobactin transport via ton system (extracellular)
   Aerobactin [extracellular space] + H+ [periplasm] => Aerobactin [periplasm] + H+ [cytosol]

7. Cobinamide transport via ton system (extermal)
   Cobinamide [extracellular space] + H+ [periplasm] => Cobinamide [periplasm] + H+ [cytosol]
   Genes: btuB and (tonB and exbD and exbB)

8. Cob(1)alamin transport via ton system (extermal)
   Cob(I)alamin [extracellular space] + H+ [periplasm] => Cob(I)alamin [periplasm] + H+ [cytosol]
   Genes: btuB and (tonB and exbD and exbB)

9. Coprogen transport via ton system (extracellular)
   Coprogen [extracellular space] + H+ [periplasm] => Coprogen [periplasm] + H+ [cytosol]
   Genes: fhuE and (tonB and exbD and exbB)

10. Chloramphenicol transport via TolC system
   Chloramphenicol [periplasm] + H+ [periplasm] => Chloramphenicol [extracellular space] + H+ [cytosol]
   Genes: acrA and acrD and tolC

11. Fatty acid (dodecanoate) transport via facilitated irreversible diffusion (extracellular to periplasm)
   Dodecanoate (n-C12:0) [extracellular space] => Dodecanoate (n-C12:0) [periplasm]
   Genes: fadL

12. Copper transport out via proton antiport
   Cu+ [cytosol] + H+ [extracellular space] => Cu+ [extracellular space] + H+ [cytosol]
   Genes: cusC and cusF and cusB and cusA

13. Doxorubicin transport via TolC system
   Doxorubicin [periplasm] + H+ [periplasm] => Doxorubicin [extracellular space] + H+ [cytosol]
   Genes: acrA and acrD and tolC

14. Deoxyuridine transport via diffusion (extracellular to periplasm)
   Deoxyuridine [extracellular space] <=> Deoxyuridine [periplasm]
   Genes: tsx

15. Deoxyadenosine transport via diffusion (extracellular to periplasm)
   Deoxyadenosine [extracellular space] <=> Deoxyadenosine [periplasm]
   Genes: tsx

16. Ferric 2,3-dihydroxybenzoylserine transport via ton system (extracellular)
   Ferric 2,3-dihydroxybenzoylserine [extracellular space] + H+ [periplasm] => Ferric 2,3-dihydroxybenzoylserine [periplasm] + H+ [cytosol]
   Genes: (fiu and (tonB and exbD and exbB)) or (cirA and (tonB and exbD and exbB))

17. Ferroxamine transport via ton system (extracellular)
   Generic ferrioxamine-Fe-III [extracellular space] + H+ [periplasm] => Generic ferrioxamine-Fe-III [periplasm] + H+ [cytosol]
   Genes: fhuA and (tonB and exbD and exbB)

18. Fe(III)hydroxamine transport via ton system (extracellular)
   Fe(III)hydroxamate [extracellular space] + H+ [periplasm] => Fe(III)hydroxamate [periplasm] + H+ [cytosol]
   Genes: fhuA and (tonB and exbD and exbB)

19. Ferrichrome transport via ton system (extracellular)
   Ferrichrome [extracellular space] + H+ [periplasm] => Ferrichrome [periplasm] + H+ [cytosol]
   Genes: fhuA and (tonB and exbD and exbB)

20. Fe-enterobactin transport via ton system (extracellular)
   Fe-enterobactin [extracellular space] + H+ [periplasm] => Fe-enterobactin [periplasm] + H+ [cytosol]
   Genes: fepA and (tonB and exbD and exbB)

21. Fusidic acid transport via TolC system
   Fusidic acid [periplasm] + H+ [periplasm] => Fusidic acid [extracellular space] + H+ [cytosol]
   Genes: acrA and acrD and tolC

22. Glucose transport via diffusion (extracellular to periplasm)
   D-Glucose [extracellular space] => D-Glucose [periplasm]
   Genes: lamB

23. Deoxycytidine transport via diffusion (extracellular to periplasm)
   Deoxycytidine [extracellular space] <=> Deoxycytidine [periplasm]
   Genes: tsx

24. Guanine transport via diffusion (extracellular to periplasm)
   Guanine [extracellular space] <=> Guanine [periplasm]
   Genes: tsx

25. Hexadecanoate transport via facilitated irreversible diffusion (extracellular to periplasm)
   Hexadecanoate (n-C16:0) [extracellular space] => Hexadecanoate (n-C16:0) [periplasm]
   Genes: fadL

26. Hexadecenoate transport via facilitated irreversible diffusion (extracellular to periplasm)
   Hexadecenoate (n-C16:1) [extracellular space] => Hexadecenoate (n-C16:1) [periplasm]
   Genes: fadL

27. Inosine transport via diffusion (extracellular to periplasm)
   Inosine [extracellular space] <=> Inosine [periplasm]
   Genes: tsx

28. Maltohexaose transport via diffusion (extracellular to periplasm) irreversible
   Maltohexaose [extracellular space] => Maltohexaose [periplasm]
   Genes: lamB

29. MaltopentaoseMaltotriose transport via diffusion (extracellular to periplasm) irreversible
   Maltopentaose [extracellular space] => Maltopentaose [periplasm]
   Genes: lamB

30. Maltotriose transport via diffusion (extracellular to periplasm) irreversible
   Maltotriose [extracellular space] => Maltotriose [periplasm]
   Genes: lamB

31. MaltotetraoseMaltotriose transport via diffusion (extracellular to periplasm) irreversible
   Maltotetraose [extracellular space] => Maltotetraose [periplasm]
   Genes: lamB

32. MaltoseMaltotriose transport via diffusion (extracellular to periplasm) irreversible
   Maltose [extracellular space] => Maltose [periplasm]
   Genes: lamB

33. Minocycline transport via TolC system
   H+ [periplasm] + Minocycline [periplasm] => H+ [cytosol] + Minocycline [extracellular space]
   Genes: acrA and acrD and tolC

34. Myo-inositol phosphate transport via diffusion (extracellular to periplasm)
   Myo-Inositol hexakisphosphate [extracellular space] => Myo-Inositol hexakisphosphate [periplasm]

35. Octadecanoate transport via facilitated irreversible diffusion (extracellular to periplasm)
   Octadecanoate (n-C18:0) [extracellular space] => Octadecanoate (n-C18:0) [periplasm]
   Genes: fadL

36. Octadecenoate (n-C18:1) transport via facilitated irreversible diffusion (extracellular to periplasm)
   Octadecenoate (n-C18:1) [extracellular space] => Octadecenoate (n-C18:1) [periplasm]
   Genes: fadL

37. Protoheme transport irreversible out via diffusion (periplasm to extracellular)
   Protoheme [periplasm] => Protoheme [extracellular space]

38. Tetradecanoate transport via facilitated irreversible diffusion (extracellular to periplasm)
   Tetradecanoate (n-C14:0) [extracellular space] => Tetradecanoate (n-C14:0) [periplasm]
   Genes: fadL

39. Tetradecenoate transport via facilitated irreversible diffusion (extracellular to periplasm)
   Tetradecenoate (n-C14:1) [extracellular space] => Tetradecenoate (n-C14:1) [periplasm]
   Genes: fadL

40. Tetracycline transport via TolC system
   H+ [periplasm] + Tetracycline [periplasm] => H+ [cytosol] + Tetracycline [extracellular space]
   Genes: acrA and acrD and tolC

41. Uridine transport via diffusion (extracellular to periplasm)
   Uridine [extracellular space] <=> Uridine [periplasm]
   Genes: tsx

42. 4-hydroxyphenylacetate transport via diffusion (extracellular to periplasm)
   4-Hydroxyphenylacetate [extracellular space] <=> 4-Hydroxyphenylacetate [periplasm]
   Genes: phoE or ompF or ompN or ompC

43. Novobiocin transport via diffusion (extracellular to periplasm)
   Novobiocin [extracellular space] <=> Novobiocin [periplasm]
   Genes: none (spontaneous)

44. Novobiocin transport via TolC system
   H+ [periplasm] + Novobiocin [periplasm] => H+ [cytosol] + Novobiocin [extracellular space]
   Genes: acrA and acrD and tolC

45. Rifampin transport via diffusion (extracellular to periplasm)
   Rifampin [extracellular space] <=> Rifampin [periplasm]
   Genes: none (spontaneous)

46. Rifampin transport via TolC system
   H+ [periplasm] + Rifampin [periplasm] => H+ [cytosol] + Rifampin [extracellular space]
   Genes: acrA and acrD and tolC

Subsystem: Transport, Outer Membrane